OSBPL5, oxysterol binding protein-like 5 (Homo sapiens)
=======================================================

Lipid-related gene in the LIPID MAPS Proteome Database (LMP000515). Gene ID 114879. UniProt Q9H0X9.

Synonyms: OBPH1; ORP5
Alternate names: oxysterol-binding protein-related protein 5; ORP-5; OSBP-related protein 5; oxysterol-binding protein homolog 1; oxysterol-binding protein homologue 1
Map Location: 11p15.4
Summary: This gene encodes a member of the oxysterol-binding protein (OSBP) family, a group of intracellular lipid receptors that play a key role in the maintenance of cholesterol balance in the body. Most members contain an N-terminal pleckstrin homology domain and a highly conserved C-terminal OSBP-like sterol-binding domain. This gene has been shown to be imprinted, with preferential expression from the maternal allele only in placenta. Transcript variants encoding different isoforms have been identified. [provided by RefSeq, Oct 2010]
Function: May cooperate with NPC1 to mediate the exit of cholesterol from endosomes/lysosomes.
Similarity: Belongs to the OSBP family.
Similarity: Contains 1 PH domain. {ECO
Subcellular Location: Endoplasmic reticulum membrane ; Single-pass membrane protein .
Tissue Specificity: Ubiquitously expressed.
GO function: cholesterol binding (IDA); oxysterol binding (NAS)
GO process: cholesterol metabolic process (NAS); cholesterol transport (NAS); Golgi to plasma membrane transport (NAS)
GO component: cytosol (NAS); endoplasmic reticulum (IEA); integral component of membrane (IEA); membrane (IDA)
Domains: Oxysterol-binding protein; Oxysterol-binding protein, conserved site; Pleckstrin homology domain; Pleckstrin homology-like domain